Selenocysteinyl-tRNA(Sec) biosynthesis in Salmonella dublin (strain CT_02021853)

Class: Aminoacyl-tRNA biosynthesis

Sub-pathway: L-seryl-tRNA(Sec) from L-serine and tRNA(Sec)
Step 1 of 1: Serine--tRNA ligase, gene serS (SeD_A1028), UniProt B5FQ36, EC 6.1.1.11
  tRNA(Ser) + L-serine + ATP = L-seryl-tRNA(Ser) + AMP + diphosphate + H(+) [RHEA:12292]
  tRNA(Sec) + L-serine + ATP = L-seryl-tRNA(Sec) + AMP + diphosphate + H(+) [RHEA:42580]
  Location: Cytoplasm
  Evidence for the pathway: by sequence model

Sub-pathway: selenocysteinyl-tRNA(Sec) from L-seryl-tRNA(Sec) (bacterial route)
Step 1 of 1: L-seryl-tRNA(Sec) selenium transferase, gene selA (SeD_A4068), UniProt B5FLG0, EC 2.9.1.1
  L-seryl-tRNA(Sec) + selenophosphate + H(+) = L-selenocysteinyl-tRNA(Sec) + phosphate [RHEA:22728]
  Cofactors: pyridoxal 5'-phosphate
  Location: Cytoplasm
  Function: Converts seryl-tRNA(Sec) to selenocysteinyl-tRNA(Sec) required for selenoprotein biosynthesis.
  Evidence for the pathway: by sequence model
